Pantothenate and CoA biosynthesis in Candidatus Midichloria mitochondrii
Subsystem of Lesiczka2024 - Genome-scale Metabolic Model Midichloria mitochondrii (BioModels MODEL2404170001), a genome-scale metabolic model of Candidatus Midichloria mitochondrii. It holds 9 reactions and 6 genes.
The model assigns no subsystems; reactions are grouped by the KEGG pathway of their KEGG reaction, so a group may be only a fragment of its pathway.

- 5,6-dihydrouracil + NADP+ <=> H+ + NADPH + Uracil in the cytosol. Dihydrouracil dehydrogenase (NADP) (EC 1.3.1.2), encoded by Ir9_Mm_00084.
- ATP + (R)-Pantothenate => D-4'-Phosphopantothenate + ADP + H+ in the cytosol. Pantothenate kinase (EC 2.7.1.33), encoded by Ir9_Mm_00202.
- D-4'-Phosphopantothenate + CTP + L-Cysteine => N-((R)-4-Phosphopantothenoyl)-L-cysteine + CMP + H+ + Diphosphate in the cytosol. Phosphopantothenate-cysteine ligase (EC 6.3.2.5), encoded by Ir9_Mm_00216.
- N-((R)-4-Phosphopantothenoyl)-L-cysteine + H+ => CO2 + Pantetheine 4'-phosphate in the cytosol. Phosphopantothenoylcysteine decarboxylase (EC 4.1.1.36), encoded by Ir9_Mm_00216.
- ATP + H+ + Pantetheine 4'-phosphate => Dephospho-CoA + Diphosphate in the cytosol. ATP:pantetheine-4'-phosphate adenylyltransferase (EC 2.7.7.3), encoded by Ir9_Mm_00405.
- ATP + Dephospho-CoA => ADP + CoA + H+ in the cytosol. Dephospho-CoA kinase (EC 2.7.1.24), encoded by Ir9_Mm_01146.
- ATP + H+ + Pantetheine 4'-phosphate => Dephospho-CoA + Diphosphate in the cytosol. Pantetheine-phosphate adenylyltransferase (EC 2.7.7.3), encoded by Ir9_Mm_00405.
- D-4'-Phosphopantothenate + ATP + L-Cysteine => N-((R)-4-Phosphopantothenoyl)-L-cysteine + AMP + H+ + Diphosphate in the cytosol. 4'-Phosphopantothenate:L-cysteine ligase (EC 6.3.2.5), encoded by Ir9_Mm_00216.
- 2-Oxoglutarate + L-Valine <=> 3-Methyl-2-oxobutanoate + L-Glutamate in the cytosol. Valine transaminase (EC 2.6.1.42, 2.6.1.6), encoded by Ir9_Mm_00897.

Genes: Ir9_Mm_00405, Ir9_Mm_01146, Ir9_Mm_00084, Ir9_Mm_00202, Ir9_Mm_00216, Ir9_Mm_00897